Category: SEMA5
Organism: Homo sapiens
Source: CellChatDB complex, pathway

Members (5):
1. PLXNA1, PLXNA3, PLXNB3, SEMA5A, SEMA5B